A mathematical model


Species
- bf268: symbol species_0; initial 0
- Sulfindac sulfide: symbol species_1; initial 0
- CYP1A2: symbol species_2; initial 0; Ensembl ENSG00000140505
- FMO: symbol species_3; initial 0; InterPro IPR000960
- CYP1B1: symbol species_4; initial 0; Ensembl ENSG00000138061
- MsrA: symbol species_5; initial 0; Ensembl ENSG00000175806
- da567: symbol species_6; initial 0
- MsrB2: symbol species_7; initial 0; Ensembl ENSG00000148450
- CYP1A2: symbol species_8; initial 0; Ensembl ENSG00000140505
- Sulindac sulfone: symbol species_9; initial 0. The structure for the sulfone in the paper is inconsistent with the entries in ChemSpider and PubChem; I assume the paper made typographic errors.
- Sulindac-S: symbol species_10; initial 0; PubChem 11245227
- MsrB3: symbol species_11; initial 0; Ensembl ENSG00000174099
- Sulindac-R: symbol species_12; initial 0; PubChem 16046677

Reactions
1. id76eea139 (biochemical reaction): Sulindac-S => Sulindac sulfone
   catalyst: CYP1A2 (species_8)
2. id6412c6f1 (biochemical reaction): Sulindac-R => Sulfindac sulfide
   catalyst: da567
3. id88e36fe3 (biochemical reaction): Sulindac-S => Sulfindac sulfide
   catalyst: MsrA
4. id1d00538b (biochemical reaction): Sulfindac sulfide => Sulindac-R
   catalyst: FMO
5. id4bb9df15 (biochemical reaction): Sulindac-R => Sulindac sulfone
   catalyst: bf268

This is WP2542 (SBML model, repository egonw/xenobiotic-metabolism).

Publication: PMID 21383205

Metabolism of sulindac sulfide is catalyzed by MsrA, MsrB2, and MsrB3.